Rasa1 (MGI:MGI:97860)
Organism: Mus musculus
Type: Gene Ontology causal activity model

Annotated activities:
- Rasa1 has protein binding; input Dok1 [physical interaction: PMID 9008161]
- Rasa1 has protein binding; input Dok2 [physical interaction: PMID 9697832]
Other statements:
- Rasa1 (located in plasma membrane (part of bone marrow; part of macrophage)) [direct assay: PMID 15860730]
- Rasa1 (located in ruffle (part of bone marrow; part of macrophage)) [direct assay: PMID 15860730]